Nedd4l (neural precursor cell expressed, developmentally down-regulated gene 4-like)
Mus musculus, UbiBrowser, known E3 ligase substrates

E3 family: HECT

Substrates (18):
- Ndfip2 (Nedd4 family interacting protein 2): PMID 22199232
- Ppp3ca (protein phosphatase 3, catalytic subunit, alpha isoform): PMID 31357244
- Scn8a (sodium channel, voltage-gated, type VIII, alpha): PMID 22199232
- Gria1 (glutamate receptor, ionotropic, AMPA1 (alpha 1)): PMID 28212375
- Scn5a (sodium channel, voltage-gated, type V, alpha): PMID 22199232
- Ctnnb1 (catenin beta 1): ALCAP2 inhibits lung adenocarcinoma cell proliferation, migration and invasion via the ubiquitination of beta-catenin by upregulating the E3 ligase NEDD4L; PMID 34330894
- Snca (synuclein, alpha): Focal ischemia significantly increased Nedd4l expression and poly-ubiquitinated alpha-Syn levels, and knockout of Nedd4l reduced post-ischemic poly-ubiquitinated alpha-Syn that is majorly located in the peri-infarct neurons; PMID 32703111
- Smad2 (SMAD family member 2): PMID 22199232
- Sgk1 (serum/glucocorticoid regulated kinase 1): PMID 22199232
- Scn9a (sodium channel, voltage-gated, type IX, alpha): PMID 22199232
- Slc38a2 (solute carrier family 38, member 2): PMID 22199232
- Ybx1 (Y box protein 1): Mechanistically, circNfix reinforced the interaction of Ybx1 (Y-box binding protein 1) with Nedd4l (an E3 ubiquitin ligase), and induced Ybx1 degradation through ubiquitination, repressing cyclin A2 and cyclin B1 expression; PMID 30947518
- Nrg1 (neuregulin 1): We here assessed the regulation of NRG1 by the E3 ubiquitin ligase Nedd4l (neural precursor cell expressed developmentally downregulated 4-like) and investigated whether NRG1 changes in the mPFC might lead to vulnerability to depression-like behaviours; PMID 32703967
- Clcn5 (chloride channel, voltage-sensitive 5): PMID 22199232
- Scnn1g (sodium channel, nonvoltage-gated 1 gamma): PMID 22199232
- Ulk1 (unc-51 like kinase 1): ULK1 expression was stabilized in NEDD4L knockdown cells compared to that in control cells, suggesting that NEDD4L is involved in ULK1 ubiquitination and its subsequent degradation; PMID 31959741
- Scnn1a (sodium channel, nonvoltage-gated 1 alpha): PMID 22199232
- Scn10a (sodium channel, voltage-gated, type X, alpha): PMID 22199232
